A KEGG ortholog group

Reactions catalysed:
* S-Adenosylmethioninamine + Spermidine <=> 5'-Methylthioadenosine + Spermine (R02869)

Pathways:
* Cysteine and methionine metabolism (map00270)
* Arginine and proline metabolism (map00330)
* Glutathione metabolism (map00480)
* Metabolic pathways (map01100)

Diseases:
* Snyder-Robinson syndrome (H00597)

Functional classification:
* Enzymes > 2. Transferases > 2.5  Transferring alkyl or aryl groups, other than methyl groups > 2.5.1  Transferring alkyl or aryl groups, other than methyl groups (only sub-subclass identified to date) > 2.5.1.22  this ortholog

The ortholog described above: spermine synthase
KEGG ortholog K00802
Symbol: SMS
EC: 2.5.1.22

Genes in model organisms:
* Homo sapiens (human): SMS
* Mus musculus (house mouse): Sms
* Drosophila melanogaster (fruit fly): Sms
* Saccharomyces cerevisiae (budding yeast): SPE4
* Rattus norvegicus (rat): Sms, Smsl1
* Danio rerio (zebrafish): sms

Cross-references:
* COG: COG0421
* GO: 0016768

References:
* Korhonen VP et al. Molecular cloning of a cDNA encoding human spermine synthase. DNA Cell Biol 14:841-7 (1995) PMID:7546290
* Hamasaki-Katagiri N et al. Spermine is not essential for growth of Saccharomyces cerevisiae: identification of the SPE4 gene (spermine synthase) and characterization of a spe4 deletion mutant. Gene 210:195-201 (1998) PMID:9573363
* Pegg AE and Michael AJ. Spermine synthase. Cell Mol Life Sci 67:113-21 (2010) doi:10.1007/s00018-009-0165-5
